BotCD, YcaO protein (MITE MITE0000053; uniprot K4MHF8, genpept AFV25483.1)

Organism: Streptomyces sp. BC16019
Cluster: bottromycin A2 (MIBiG BGC0000469)

Reaction 1: cyclization. macroamidine macrocyclization of Gly1 and Val4 of bottromycin-precursor
  CSCC[C@H](NC(=O)[C@@H]1CSC([C@H](CC(=O)O)NC(=O)[C@H](Cc2ccccc2)NC(=O)[C@@H](NC(=O)[C@@H](NC(=O)[C@@H](NC(=O)[C@@H]2CCCN2C(=O)CN)C(C)C)C(C)C)C(C)C)=N1)C(=O)N[C@H](C(=O)N[C@@H](C)C(=O)N[C@@H](CC(=O)O)C(=O)N[C@@H](Cc1ccccc1)C(=O)N[C@@H](CC(C)C)C(=O)N[C@@H](CC(N)=O)C(=O)N[C@@H](CC(=O)O)C(=O)N[C@@H](CC(=O)O)C(=O)N1CCC[C@H]1C(=O)N[C@@H](CC(N)=O)C(=O)N[C@@H](CC(N)=O)C(=O)N[C@@H](C)C(=O)N[C@@H](CCC(=O)O)C(=O)N[C@@H](CC(C)C)C(=O)N[C@@H](CO)C(=O)N[C@@H](C)C(=O)N[C@@H](CC(C)C)C(=O)N[C@@H](CCC(=O)O)C(=O)N[C@@H](CCSC)C(=O)N[C@@H](CCC(=O)O)C(=O)N[C@@H](CCC(=O)O)C(=O)N[C@@H](CC(C)C)C(=O)N[C@@H](CCC(=O)O)C(=O)N[C@@H](CO)C(=O)N[C@@H](Cc1c[nH]c2ccccc12)C(=O)NCC(=O)N[C@@H](C)C(=O)N[C@@H](Cc1c[nH]c2ccccc12)C(=O)N[C@@H](CC(=O)O)C(=O)NCC(=O)N[C@@H](CCC(=O)O)C(=O)N[C@@H](C)C(=O)N[C@H](C(=O)N[C@@H](CO)C(=O)O)[C@@H](C)O)[C@@H](C)O => CSCC[C@H](NC(=O)[C@@H]1CSC([C@H](CC(=O)O)NC(=O)[C@H](Cc2ccccc2)NC(=O)[C@@H](/N=C2\NCC(=O)N3CCC[C@H]3C(=O)N[C@@H](C(C)C)C(=O)N[C@H]2C(C)C)C(C)C)=N1)C(=O)N[C@H](C(=O)N[C@@H](C)C(=O)N[C@@H](CC(=O)O)C(=O)N[C@@H](Cc1ccccc1)C(=O)N[C@@H](CC(C)C)C(=O)N[C@@H](CC(N)=O)C(=O)N[C@@H](CC(=O)O)C(=O)N[C@@H](CC(=O)O)C(=O)N1CCC[C@H]1C(=O)N[C@@H](CC(N)=O)C(=O)N[C@@H](CC(N)=O)C(=O)N[C@@H](C)C(=O)N[C@@H](CCC(=O)O)C(=O)N[C@@H](CC(C)C)C(=O)N[C@@H](CO)C(=O)N[C@@H](C)C(=O)N[C@@H](CC(C)C)C(=O)N[C@@H](CCC(=O)O)C(=O)N[C@@H](CCSC)C(=O)N[C@@H](CCC(=O)O)C(=O)N[C@@H](CCC(=O)O)C(=O)N[C@@H](CC(C)C)C(=O)N[C@@H](CCC(=O)O)C(=O)N[C@@H](CO)C(=O)N[C@@H](Cc1c[nH]c2ccccc12)C(=O)NCC(=O)N[C@@H](C)C(=O)N[C@@H](Cc1c[nH]c2ccccc12)C(=O)N[C@@H](CC(=O)O)C(=O)NCC(=O)N[C@@H](CCC(=O)O)C(=O)N[C@@H](C)C(=O)N[C@H](C(=O)N[C@@H](CO)C(=O)O)[C@@H](C)O)[C@@H](C)O (bottromycin A2-precursor peptide after heterocyclization of Cys8) [intermediate]
  reaction SMARTS: [#6:123]-[#16:122]-[#6:121]-[#6:120]-[#6@H:119](-[#7:124]-[#6:125](=[O:126])-[#6@@H:127]-1-[#6:128]-[#16:131]-[#6:130](=[#7:129]-1)-[#6@H:132](-[#6:133])-[#7:134]-[#6:135](=[O:136])-[#6@H:137](-[#6:138]-[c:139]1[c:140][c:141][c:142][c:143][c:144]1)-[#7:145]-[#6:146](=[O:147])-[#6@H:148](-[#6:171])-[#7:149]-[#6:150](=[O:151])-[#6@H:152](-[#6:170])-[#7:153]-[#6:154](=[O:155])-[#6@H:156](-[#6:169])-[#7:157]-[#6:158](=[O:159])-[#6@@H:160]-1-[#6:161]-[#6:162]-[#6:163]-[#7:164]-1-[#6:165](=[O:166])-[#6:167]-[#7H2:168])-[#6:117](=[O:118])-[#7:116]-[#6@@H:115](-[#6@@H:172](-[#6:173])-[#8:174])-[#6:113](=[O:114])-[#7:112]-[#6@@H:110](-[#6:111])-[#6:108](=[O:109])-[#7:107]-[#6@@H:102](-[#6:103]-[#6:104](-[#8:106])=[O:105])-[#6:100](=[O:101])-[#7:99]-[#6@@H:91](-[#6:92]-[c:93]1[c:94][c:95][c:96][c:97][c:98]1)-[#6:89](=[O:90])-[#7:88]-[#6@@H:86](-[#6:87])-[#6:84](=[O:85])-[#7:83]-[#6@@H:81](-[#6:82])-[#6:79](=[O:80])-[#7:78]-[#6@@H:76](-[#6:77])-[#6:74](=[O:75])-[#7:73]-[#6@@H:68](-[#6:69]-[#6:70](-[#8:72])=[O:71])-[#6:66](=[O:67])-[#7:65]-1-[#6:64]-[#6:63]-[#6:62]-[#6@H:61]-1-[#6:59](=[O:60])-[#7:58]-[#6@@H:53](-[#6:54]-[#6:55](-[#7:56])=[O:57])-[#6:51](=[O:52])-[#7:50]-[#6@@H:45](-[#6:46]-[#6:47](-[#7:48])=[O:49])-[#6:43](=[O:44])-[#7:42]-[#6@@H:40](-[#6:41])-[#6:38](=[O:39])-[#7:37]-[#6@@H:35](-[#6:36])-[#6:33](=[O:34])-[#7:32]-[#6@@H:30](-[#6:31])-[#6:28](=[O:29])-[#7:27]-[#6@@H:25](-[#6:26])-[#6:23](=[O:24])-[#7:22]-[#6@@H:20](-[#6:21])-[#6:18](=[O:19])-[#7:17]-[#6@@H:15](-[#6:16])-[#6:13](=[O:14])-[#7:12]-[#6@@H:6](-[#6:7]-[#6:8]-[#6:9](-[#8:11])=[O:10])-[#6:4](=[O:5])-[#7:3]-[#6@@H:2](-[#6:1])-[#6:175](=[O:176])-[#7:177]-[#6@@H:178](-[#6:179])-[#6:180](=[O:181])-[#7:182]-[#6@@H:183](-[#6:184])-[#6:185](=[O:186])-[#7:187]-[#6@@H:188](-[#6:189]-[#6:190](-[#6:191])-[#6:192])-[#6:193](=[O:194])-[#7:195]-[#6@@H:196](-[#6:197])-[#6:198](=[O:199])-[#7:200]-[#6@@H:201](-[#6:202]-[#8:203])-[#6:204](=[O:205])-[#7:206]-[#6@@H:207](-[#6:208]-[c:209]1[c:210][n:211][c:212]2[c:213][c:214][c:215][c:216][c:217]12)-[#6:218](=[O:219])-[#7:220]-[#6:221]-[#6:222]=[O:223]>>[#6:123]-[#16:122]-[#6:121]-[#6:120]-[#6@H:119](-[#7:124]-[#6:125](=[O:126])-[#6@@H:127]-1-[#6:128]-[#16:131]-[#6:130](=[#7:129]-1)-[#6@H:132](-[#6:133])-[#7:134]-[#6:135](=[O:136])-[#6@H:137](-[#6:138]-[c:139]1[c:140][c:141][c:142][c:143][c:144]1)-[#7:145]-[#6:146](=[O:147])-[#6@H:148](-[#6:171])\[#7:149]=[#6:150]-1/[#7:168]-[#6:167]-[#6:165](=[O:166])-[#7:164]-2-[#6:163]-[#6:162]-[#6:161]-[#6@H:160]-2-[#6:158](=[O:159])-[#7:157]-[#6@@H:156](-[#6:169])-[#6:154](=[O:155])-[#7:153]-[#6@H:152]-1-[#6:170])-[#6:117](=[O:118])-[#7:116]-[#6@@H:115](-[#6@@H:172](-[#6:173])-[#8:174])-[#6:113](=[O:114])-[#7:112]-[#6@@H:110](-[#6:111])-[#6:108](=[O:109])-[#7:107]-[#6@@H:102](-[#6:103]-[#6:104](-[#8:106])=[O:105])-[#6:100](=[O:101])-[#7:99]-[#6@@H:91](-[#6:92]-[c:93]1[c:94][c:95][c:96][c:97][c:98]1)-[#6:89](=[O:90])-[#7:88]-[#6@@H:86](-[#6:87])-[#6:84](=[O:85])-[#7:83]-[#6@@H:81](-[#6:82])-[#6:79](=[O:80])-[#7:78]-[#6@@H:76](-[#6:77])-[#6:74](=[O:75])-[#7:73]-[#6@@H:68](-[#6:69]-[#6:70](-[#8:72])=[O:71])-[#6:66](=[O:67])-[#7:65]-1-[#6:64]-[#6:63]-[#6:62]-[#6@H:61]-1-[#6:59](=[O:60])-[#7:58]-[#6@@H:53](-[#6:54]-[#6:55](-[#7:56])=[O:57])-[#6:51](=[O:52])-[#7:50]-[#6@@H:45](-[#6:46]-[#6:47](-[#7:48])=[O:49])-[#6:43](=[O:44])-[#7:42]-[#6@@H:40](-[#6:41])-[#6:38](=[O:39])-[#7:37]-[#6@@H:35](-[#6:36])-[#6:33](=[O:34])-[#7:32]-[#6@@H:30](-[#6:31])-[#6:28](=[O:29])-[#7:27]-[#6@@H:25](-[#6:26])-[#6:23](=[O:24])-[#7:22]-[#6@@H:20](-[#6:21])-[#6:18](=[O:19])-[#7:17]-[#6@@H:15](-[#6:16])-[#6:13](=[O:14])-[#7:12]-[#6@@H:6](-[#6:7]-[#6:8]-[#6:9](-[#8:11])=[O:10])-[#6:4](=[O:5])-[#7:3]-[#6@@H:2](-[#6:1])-[#6:175](=[O:176])-[#7:177]-[#6@@H:178](-[#6:179])-[#6:180](=[O:181])-[#7:182]-[#6@@H:183](-[#6:184])-[#6:185](=[O:186])-[#7:187]-[#6@@H:188](-[#6:189]-[#6:190](-[#6:191])-[#6:192])-[#6:193](=[O:194])-[#7:195]-[#6@@H:196](-[#6:197])-[#6:198](=[O:199])-[#7:200]-[#6@@H:201](-[#6:202]-[#8:203])-[#6:204](=[O:205])-[#7:206]-[#6@@H:207](-[#6:208]-[c:209]1[c:210][n:211][c:212]2[c:213][c:214][c:215][c:216][c:217]12)-[#6:218](=[O:219])-[#7:220]-[#6:221]-[#6:222]=[O:223]
  evidence: Heterologous expression; doi:10.1021/jacs.7b09899

References: doi:10.1021/jacs.7b09898, doi:10.1039/d0np00097c, doi:10.1021/jacs.7b09899